Dichlorvos
KEGG compound C14430
Also called: 2,2-Dichloroethenyl dimethyl phosphate; DDVP

## Properties
Formula: C4H7Cl2O4P
Exact mass: 219.9459
Mol weight: 220.97

## Classification
Pesticides > Pesticides > Insecticides > Organophosphorus insecticides

## Comment
Same as: D03791

## Cross-references
CAS: 62-73-7
PubChem: 17395430
NIKKAJI: J2.352C
